Lipopolysaccharide export system protein lptC (lptC, PA4459)

Organism: Pseudomonas aeruginosa PAO1
Location: Cell inner membrane; Single-pass membrane protein
General function: lipopolysaccharide export
Specific function: ATPase activity, coupled to transmembrane movement of substances, lipopolysaccharide binding